Reaction: 3 CO2 + 6 NADP(+) + 3 ACP + Iso-C13:0 ACP + 3 H2O = 3 Malonyl-acyl-carrierprotein- + 6 NADPH + Iso-C7:0 ACP
Not balanced or not checked.
Compounds:
- CO2 (MNXM13; chebi:16526), CO2, charge 0, SMILES O=C=O
- NADP(+) (MNXM5; chebi:58349), C21H25N7O17P3, charge -3, SMILES NC(=O)C1=CC=C[N+]([C@@H]2O[C@H](COP(=O)([O-])OP(=O)([O-])OC[C@H]3O[C@@H](N4C=NC5=C4N=CN=C5N)[C@H](OP(=O)([O-])[O-])[C@@H]3O)[C@@H](O)[C@H]2O)=C1
- ACP (MNXM740696; seedM:cpd11493)
- Iso-C13:0 ACP (MNXM8747; seedM:cpd17009)
- H2O (WATER; mnx:WATER), H2O, charge 0, SMILES [H]O[H]
- Malonyl-acyl-carrierprotein- (MNXM731940; seedM:cpd11492)
- NADPH (MNXM738702; chebi:57783), C21H26N7O17P3, charge -4, SMILES NC(=O)C1=CN([C@@H]2O[C@H](COP(=O)([O-])OP(=O)([O-])OC[C@H]3O[C@@H](N4C=NC5=C4N=CN=C5N)[C@H](OP(=O)([O-])[O-])[C@@H]3O)[C@@H](O)[C@H]2O)C=CC1
- Iso-C7:0 ACP (MNXM7450; seedM:cpd17014)

The same reaction in each source database:
- ModelSEED: 6 NADPH + 6 H+ + 3 Malonyl-acyl-carrierprotein- + Iso-C7:0 ACP = 3 H2O + 6 NADP + 3 CO2 + 3 ACP + Iso-C13:0 ACP

Names: b-ketoacyl synthetase (Iso-C13:0); C130ISN; beta-ketoacyl-[acyl-carrier-protein] synthase I
EC numbers: 2.3.1.41 (beta-ketoacyl-[acyl-carrier-protein] synthase I)
Source identifiers: ModelSEED rxn13666
MetaNetX MNXR137621
